Potexvirus interactions with plant UPR, ERAD, and cell death pathways
ER stress and viral defense: Advances and future perspectives on plant unfolded protein response in pathogenesis. Binita Adhikari, et al. J Biol Chem. 2025 Apr;301(4). PMC11982459, F1

Schematic representation of potexvirus interactions with plant UPR, ERAD, and cell death pathways. VRCs, originating from the ER and Golgi, interact with plasmodesmata or aggregate into perinuclear X-bodies. TGB1 protein aggregates induce membrane rearrangements to form the core of X-body, which may cause ER stress and potentially trigger the UPR. Meanwhile, the viral TGB3 protein, an ER-associated protein, directly activates the IRE1-and bZIP60-mediated pathways. TGB3 interacts with unbZIP60, both of which are targeted for degradation via ERAD. In addition, BAG7 and NAC089 participate in pattern-triggered immunity signaling and the regulation of PCD. Other forms of PCD may be induced through the combinatorial actions of TGB1 and HC-Pro. The ER-resident chaperone BiPs play a critical role in maintaining ER homeostasis during ER stress and protecting plant cells from PCD. BiP, binding immunoglobulin protein; bzip60, basic leucine zipper 60; ER, endoplasmic reticulum; ERAD, ER-associated protein degradation; IRE1, inositol-requiring enzyme 1; PCD, programmed cell death; TGB1, triple gene block 1; unbZIP60, unspliced bZIP60; UPR, unfolded protein response; VRC, viral replication complex

Text mining of the figure suggests these Homo sapiens genes: ACTA1, ACTA2, ACTB, ACTC1, ACTG1, ACTG2, PPBPP1, PPBP, ERN1, GDF10, HSPA5, SERPINB6
